Organism: Homo sapiens

Regulation collected from pathway and interaction resources:
- AR (Androgen receptor) regulates transcription of [this gene product] [HTRIdb; PMID 20610535]
- Binding partners, no direction known: COMT [HINT, HuRI, IntAct; PMID 33961781, 32296183]

Intercellular roles and location: intracellular, transmembrane

Target: TMEM205
Identifier: Q6UW68
Protein name: Transmembrane protein 205